MNXR204459: reaction in the MetaNetX namespace

Reaction: S-adenosyl-L-homocysteine + cobalt-precorrin 3 = S-adenosyl-L-methionine + cobalt-precorrin 2
Not balanced or not checked.
Compounds:
- S-adenosyl-L-homocysteine (MNXM1102167; chebi:57856), C14H20N6O5S, charge 0, SMILES NC1=NC=NC2=C1N=CN2[C@@H]1O[C@H](CSCC[C@H]([NH3+])C(=O)[O-])[C@@H](O)[C@H]1O
- cobalt-precorrin 3 (MNXM1582175; vmhM:copre3), C43H48CoN4O16, charge 0, SMILES C/C1=C2/[N-]C(=CC3=N/C(=C\C4=C(CC(=O)O)C(CCC(=O)O)=C(CC5=C(CCC(=O)O)C(CC(=O)O)=C1N5)[N-]4)[C@@H](CCC(=O)O)[C@]3(C)CC(=O)O)[C@@H](CCC(=O)O)[C@]2(C)CC(=O)O.[Co+2]
- S-adenosyl-L-methionine (MNXM1363767; chebi:59789), C15H23N6O5S, charge 1, SMILES C[S+](CC[C@H]([NH3+])C(=O)[O-])C[C@H]1O[C@@H](N2C=NC3=C2N=CN=C3N)[C@H](O)[C@@H]1O
- cobalt-precorrin 2 (MNXM1582174; vmhM:copre2), C42H44CoN4O16, charge 0, SMILES C[C@@]1(CC(=O)O)/C2=C/C3=N/C(=C\C4=C(CC(=O)O)C(CCC(=O)O)=C(/C=C5[N-]C(=C\C(=N2)[C@H]1CCC(=O)O)/C(CC(=O)O)=C\5CCC(=O)[O-])N4)[C@@](C)(CC(=O)O)[C@@H]3CCC(=O)O.[Co+2]

The same reaction in each source database:
- VMH CPC2MT: S-Adenosyl-L-methionine + cobalt-precorrin 2 => h + S-Adenosyl-L-homocysteine + cobalt-precorrin 3
